Mir466f-1 (MGI:MGI:3718533)
Organism: Mus musculus
Type: Gene Ontology causal activity model

Annotated activities:
- Mir466f-1 acts causally upstream of or within cellular response to amino acid stimulus (occurs in liver) [PMID 20548288]